# Toll-like receptor signaling pathway
KEGG reference pathway map04620
Class: Organismal Systems > Immune system

Specific families of pattern recognition receptors are responsible for detecting microbial pathogens and generating innate immune responses. Toll-like receptors (TLRs) are membrane-bound receptors identified as homologs of Toll in Drosophila. Mammalian TLRs are expressed on innate immune cells, such as macrophages and dendritic cells, and respond to the membrane components of Gram-positive or Gram-negative bacteria. Pathogen recognition by TLRs provokes rapid activation of innate immunity by inducing production of proinflammatory cytokines and upregulation of costimulatory molecules. TLR signaling pathways are separated into two groups: a MyD88-dependent pathway that leads to the production of proinflammatory cytokines with quick activation of NF-{kappa}B and MAPK, and a MyD88-independent pathway associated with the induction of IFN-beta and IFN-inducible genes, and maturation of dendritic cells with slow activation of NF-{kappa}B and MAPK.

[Interactions and regulation]
TLR1 binds TLR2.
TLR2 activates RAC1 and the complex of MYD88 + TOLLIP + TIRAP.
RAC1 activates PIK3CA_B_D/PIK3R1_2_3.
PIK3CA_B_D/PIK3R1_2_3 indirectly activates AKT.
AKT indirectly activates NFKB1/RELA.
NFKB1/RELA induces expression of TNF, IL1B, IL6, IL12A/IL12B, IL8, CCL5, CCL3 and CCL4.
LY96 binds TLR4.
TLR4 activates MYD88 and TIRP.
TIRP activates TRIF.
TRIF activates TRAF3 and the complex of TRAF6 + RIPK1.
The complex of TRAF6 + RIPK1 activates MAP3K7.
MAP3K7 activates IKBKB, MAP2K3/MAP2K6 and MAP2K4/MAP2K7 by phosphorylation.
IKBKB phosphorylates NFKBIA.
NFKBIA inhibits NFKB1/RELA.
MAP2K4/MAP2K7 phosphorylates JNK.
JNK phosphorylates FOS/JUN.
FOS/JUN induces expression of TNF, IL1B, IL6, IL12A/IL12B, IL8, CCL5, CCL3 and CCL4.
MAP2K3/MAP2K6 phosphorylates P38.
P38 activates FOS/JUN.
TRAF3 activates the complex of TBK1 + IKBKE.
The complex of TBK1 + IKBKE activates IRF7 and IRF3 by phosphorylation.
IRF7 induces expression of IFNA and IFNB.
IRF3 induces expression of TNFRSF5, CD80, CD86, IFNB, CXCL10, CXCL11 and CXCL9.
MYD88 activates the complex of IRAK1 + IRAK4 and FADD.
FADD activates CASP8.
The complex of IRAK1 + IRAK4 activates TRAF6.
TRAF6 activates MAP3K7 and IRF5.
IRF5 induces expression of TNF, IL1B, IL6, IL12A/IL12B, IL8, CCL5, CCL3, IFNA and IFNB.
IRF5 is linked to CCL4 (relation type not given).
TLR6 binds TLR2.
CD14 activates TLR4.
The complex of MYD88 + TIRAP activates TRAF6.
MAP3K7IP1 binds MAP3K7IP2 and MAP3K7.
The complex of IKBKB + IKBKA + IKBKG activates NFKB1.
TLR5 activates MYD88.
RIPK1 inhibits TRAF6.
MAP3K8 inhibits NFKB1.
MAP3K8 phosphorylates MAP2K1/MAP2K2.
MAP2K1/MAP2K2 phosphorylates ERK.
ERK activates FOS/JUN.
TLR9 activates MYD88.
MYD88 activates IRAK1.
TLR3 activates TRIF.
TLR7/TLR8 binds MYD88.
IRAK4 binds TRAF6.
IRAK4 activates IRAK1 by phosphorylation.
IRAK1 activates IRF7 by phosphorylation.
TRAF6 activates IRF7 by phosphorylation.
SPP1 activates IRF7.
IKBKA phosphorylates IRF7.
IFNA activates IFNAR1/IFNAR2.
IFNAR1/IFNAR2 activates JAK1 and TYK2.
TYK2 activates the complex of IRF9 + STAT2 + STAT1.
The complex of IRF9 + STAT2 + STAT1 induces expression of CXCL10 and CXCL11.
JAK1 activates the complex of IRF9 + STAT2 + STAT1.
IFNB activates IFNAR1/IFNAR2.
STAT1 induces expression of CXCL9.

[Orthologs on the map]
phosphatidylinositol-4,5-bisphosphate 3-kinase catalytic subunit alpha/beta/delta (PIK3CA_B_D, K00922) [EC 2.7.1.153]: human PIK3CA, PIK3CB, PIK3CD, PIK3CG
cathepsin K (CTSK, K01371) [EC 3.4.22.38]: human CTSK
FAS-associated death domain protein (FADD, K02373): human FADD
nuclear factor NF-kappa-B p105 subunit (NFKB1, K02580): human NFKB1
phosphoinositide-3-kinase regulatory subunit alpha/beta/delta (PIK3R1_2_3, K02649): human P3R3URF-PIK3R3, PIK3R5, PIK3R1, PIK3R2, PIK3R3
receptor-interacting serine/threonine-protein kinase 1 (RIPK1, RIP1, K02861) [EC 2.7.11.1]: human RIPK1
tumor necrosis factor superfamily, member 2 (TNF, TNFA, K03156): human TNF
tumor necrosis factor receptor superfamily member 5 (TNFRSF5, CD40, K03160): human CD40
TNF receptor-associated factor 3 (TRAF3, K03174): human TRAF3
TNF receptor-associated factor 6 (TRAF6, K03175) [EC 2.3.2.27]: human TRAF6
mitogen-activated protein kinase kinase 1 (MAP2K1, MEK1, K04368) [EC 2.7.12.2]: human MAP2K1
mitogen-activated protein kinase kinase 2 (MAP2K2, MEK2, K04369) [EC 2.7.12.2]: human MAP2K2
mitogen-activated protein kinase 1/3 (ERK, MAPK1_3, K04371) [EC 2.7.11.24]: human MAPK1, MAPK3; budding yeast FUS3, KSS1
proto-oncogene protein c-fos (FOS, K04379): human FOS
monocyte differentiation antigen CD14 (CD14, K04391): human CD14
Ras-related C3 botulinum toxin substrate 1 (RAC1, K04392): human RAC1
caspase 8 (CASP8, K04398) [EC 3.4.22.61]: human CASP8
TAK1-binding protein 1 (MAP3K7IP1, TAB1, K04403): human TAB1
TAK1-binding protein 2 (MAP3K7IP2, TAB2, K04404): human TAB2
mitogen-activated protein kinase kinase kinase 8 (MAP3K8, COT, K04415) [EC 2.7.11.25]: human MAP3K8
mitogen-activated protein kinase kinase kinase 7 (MAP3K7, TAK1, K04427) [EC 2.7.11.25]: human MAP3K7
mitogen-activated protein kinase kinase 4 (MAP2K4, MKK4, K04430) [EC 2.7.12.2]: human MAP2K4
mitogen-activated protein kinase kinase 7 (MAP2K7, MKK7, K04431) [EC 2.7.12.2]: human MAP2K7
mitogen-activated protein kinase kinase 3 (MAP2K3, MKK3, K04432) [EC 2.7.12.2]: human MAP2K3
mitogen-activated protein kinase kinase 6 (MAP2K6, MKK6, K04433) [EC 2.7.12.2]: human MAP2K6
mitogen-activated protein kinase 8/9/10 (c-Jun N-terminal kinase) (JNK, K04440) [EC 2.7.11.24]: human MAPK8, MAPK9, MAPK10
p38 MAP kinase (P38, K04441) [EC 2.7.11.24]: human MAPK14, MAPK11, MAPK13, MAPK12; budding yeast HOG1
transcription factor AP-1 (JUN, K04448): human JUN
RAC serine/threonine-protein kinase (AKT, K04456) [EC 2.7.11.1]: human AKT3, AKT1, AKT2
inhibitor of nuclear factor kappa-B kinase subunit alpha (IKBKA, IKKA, K04467) [EC 2.7.11.10]: human CHUK
interleukin 1 beta (IL1B, K04519): human IL1B
interferon regulatory factor 9 (IRF9, ISGF3G, K04693): human IRF9
myeloid differentiation primary response protein MyD88 (MYD88, K04729): human MYD88
interleukin-1 receptor-associated kinase 1 (IRAK1, K04730) [EC 2.7.11.1]: human IRAK1
interleukin-1 receptor-associated kinase 4 (IRAK4, K04733) [EC 2.7.11.1]: human IRAK4
NF-kappa-B inhibitor alpha (NFKBIA, K04734): human NFKBIA
transcription factor p65 (RELA, K04735): human RELA
interferon receptor 1 (IFNAR1, K05130): human IFNAR1
interferon receptor 2 (IFNAR2, K05131): human IFNAR2
toll-like receptor 1 (TLR1, CD281, K05398): human TLR1
lipopolysaccharide-binding protein (LBP, K05399): human LBP
lymphocyte antigen 96 (LY96, MD-2, K05400): human LY96
toll-like receptor 3 (TLR3, CD283, K05401): human TLR3
toll-interacting protein (TOLLIP, K05402): human TOLLIP
toll-interleukin 1 receptor (TIR) domain-containing adaptor protein (TIRAP, K05403): human TIRAP
toll-like receptor 7 (TLR7, K05404): human TLR7
interleukin 6 (IL6, K05405): human IL6
interleukin 12A (IL12A, K05406): human IL12A
C-C motif chemokine 3 (CCL3, K05408): human 101060267, CCL3L3, CCL3, CCL3L1
TRIF-related adaptor molecule (TIRP, TRAM, K05409): human TICAM2
TANK-binding kinase 1 (TBK1, K05410) [EC 2.7.11.10]: human TBK1
interferon regulatory factor 3 (IRF3, K05411): human IRF3
CD80 antigen (CD80, K05412): human CD80
CD86 antigen (CD86, K05413): human CD86
interferon alpha (IFNA, K05414): human IFNA1, IFNA2, IFNA4, IFNA5, IFNA6, IFNA7, IFNA8, IFNA10, IFNA13, IFNA14, IFNA16, IFNA17, IFNA21
interferon beta (IFNB, K05415): human IFNB1
C-X-C motif chemokine 9 (CXCL9, K05416): human CXCL9
interleukin 12B (IL12B, K05425): human IL12B
toll-like receptor adapter molecule 1 (TRIF, K05842): human TICAM1
secreted phosphoprotein 1 (SPP1, BNSP, K06250): human SPP1
inhibitor of nuclear factor kappa-B kinase subunit beta (IKBKB, IKKB, K07209) [EC 2.7.11.10]: human IKBKB
inhibitor of nuclear factor kappa-B kinase subunit gamma (IKBKG, IKKG, K07210): human IKBKG
inhibitor of nuclear factor kappa-B kinase subunit epsilon (IKBKE, IKKE, K07211) [EC 2.7.11.10]: human IKBKE
interferon regulatory factor 5 (IRF5, K09446): human IRF5
interferon regulatory factor 7 (IRF7, K09447): human IRF7
interleukin 8 (IL8, CXCL8, K10030): human CXCL8
toll-like receptor 2 (TLR2, CD282, K10159): human TLR2
toll-like receptor 4 (TLR4, CD284, K10160): human TLR4
toll-like receptor 9 (TLR9, CD289, K10161): human TLR9
toll-like receptor 5 (TLR5, K10168): human TLR5
toll-like receptor 6 (TLR6, CD286, K10169): human TLR6
toll-like receptor 8 (TLR8, CD288, K10170): human TLR8
Janus kinase 1 (JAK1, K11217) [EC 2.7.10.2]: human JAK1
non-receptor tyrosine-protein kinase TYK2 (TYK2, K11219) [EC 2.7.10.2]: human TYK2
signal transducer and activator of transcription 1 (STAT1, K11220): human STAT1
signal transducer and activator of transcription 2 (STAT2, K11221): human STAT2
C-C motif chemokine 5 (CCL5, K12499): human CCL5
C-X-C motif chemokine 10 (CXCL10, IP10, K12671): human CXCL10
C-X-C motif chemokine 11 (CXCL11, I-TAC, K12672): human CXCL11
C-C motif chemokine 4 (CCL4, K12964): human 101060278, CCL4L1, CCL4, CCL4L2

[Network elements (human)]
TLR3-IRF7 signaling pathway (N00148)
TLR3-IRF3 signaling pathway (N00149)
Type I IFN signaling pathway (N00150)
TLR1/2/4-NFKB signaling pathway (N00435)
TLR2/4-MAPK signaling pathway (N00438)
TLR4-IRF3/7 signaling pathway (N00553)
TLR7/9-IRF7 signaling pathway (N00690)
TLR7/8/9-IRF5 signaling pathway (N01543)
TLR5-NFKB signaling pathway (N01566)

[Related pathways]
Lipopolysaccharide biosynthesis (map00540)
Flagellar assembly (map02040)
MAPK signaling pathway (map04010)
Cytokine-cytokine receptor interaction (map04060)
NF-kappa B signaling pathway (map04064)
Ubiquitin mediated proteolysis (map04120)
PI3K-Akt signaling pathway (map04151)
Apoptosis (map04210)
Complement and coagulation cascades (map04610)
JAK-STAT signaling pathway (map04630)

[References]
Kawai T and Akira S. TLR signaling. Semin Immunol 19:24-32 (2007) doi:10.1016/j.smim.2006.12.004
O'Neill LA and Bowie AG. The family of five: TIR-domain-containing adaptors in Toll-like receptor signalling. Nat Rev Immunol 7:353-64 (2007) doi:10.1038/nri2079
Honda K and Taniguchi T. IRFs: master regulators of signalling by Toll-like receptors and cytosolic pattern-recognition receptors. Nat Rev Immunol 6:644-58 (2006) doi:10.1038/nri1900
Uematsu S and Akira S. Toll-like receptors and Type I interferons. J Biol Chem 282:15319-23 (2007) doi:10.1074/jbc.R700009200
Akira S et al. Pathogen recognition and innate immunity. Cell 124:783-801 (2006) doi:10.1016/j.cell.2006.02.015
Yamamoto M et al. TIR domain-containing adaptors define the specificity of TLR signaling. Mol Immunol 40:861-8 (2004) doi:10.1016/j.molimm.2003.10.006
Means TK et al. The Toll-like receptor 5 stimulus bacterial flagellin induces maturation and chemokine production in human dendritic cells. J Immunol 170:5165-75 (2003) doi:10.4049/jimmunol.170.10.5165
Aderem A and Smith KD. A systems approach to dissecting immunity and inflammation. Semin Immunol 16:55-67 (2004) doi:10.1016/j.smim.2003.10.002
Banerjee A and Gerondakis S. Coordinating TLR-activated signaling pathways in cells of the immune system. Immunol Cell Biol 85:420-4 (2007) doi:10.1038/sj.icb.7100098
Loniewski KJ et al. Sensitivity of TLR4- and -7-induced NF kappa B1 p105-TPL2-ERK pathway to TNF-receptor-associated-factor-6 revealed by RNAi in mouse macrophages. Mol Immunol 44:3715-23 (2007) doi:10.1016/j.molimm.2007.04.002
Arbibe L et al. Toll-like receptor 2-mediated NF-kappa B activation requires a Rac1-dependent pathway. Nat Immunol 1:533-40 (2000) doi:10.1038/82797
Uematsu S and Akira S. Toll-like receptors and innate immunity. J Mol Med 84:712-25 (2006) doi:10.1007/s00109-006-0084-y
PubMed ids linked to this entry: 11101877, 12734364, 14698224, 14751764, 16497588, 16924467, 16932750, 17275323, 17395581, 17457343, 17507094, 17637696
